PP2C-like domain-containing protein C3orf48 (gene C3orf48, UniProt A8MPX8, HMDBP08837, locus 3p24.3)

Organism: Homo sapiens
General function: Involved in catalytic activity
Domains: PP2C (PF00481)

Associated metabolites:
Manganese

Gene Ontology:
Function: catalytic activity

References:
PMID 14702039, PMID 15489334, PMID 16641997